Organism: Mus musculus

Receptors in cell-cell communication lists:
Crhr1 (Corticotropin-releasing hormone receptor 1): listed by Baccin 2020, Cain 2020, CellChatDB v2, CellTalkDB, ConnectomeDB2025, LIANA mouse consensus, NicheNet v1, OmniPath ligrecextra, Skelly 2018, Yuzwa 2016; UCN signalling; secreted signaling; KEGG: mmu04080; predicted; stimulation; secreted ligand; curators' verdict: not expressed; PMID 11416224, 21476084
Crhr2 (Corticotropin-releasing hormone receptor 2): listed by Baccin 2020, Cain 2020, CellChatDB v2, CellTalkDB, ConnectomeDB2025, LIANA mouse consensus, NicheNet v1, OmniPath ligrecextra, Skelly 2018, Yuzwa 2016; UCN signalling; secreted signaling; KEGG: mmu04080; stimulation; secreted ligand; curators' verdict: not expressed; PMID 30465153, 21476084, 11416224, 15450949, 11329063
Il10rb (Interleukin-10 receptor subunit beta): listed by Baccin 2020, Cain 2020, CellTalkDB, LIANA mouse consensus, NicheNet v1, Yuzwa 2016; predicted; secreted ligand; curators' verdict: not expressed; PMID 11416224
Q8VHM7: listed by OmniPath ligrecextra; PMID 11416224

Ligand: Ucn3
Protein name: Urocortin-3